Reaction: H2O + Phenylacetate 4-nitroanilide <-> 2-Phenyl acetate + 4-Nitroaniline (SABIO-RK)
MetaNetX Reaction: MNXR144298

Escherichia coli: penicillin amidase (EC 3.5.1.11).
  - H2O + Phenylacetate 4-nitroanilide => 2-Phenyl acetate + 4-Nitroaniline; rate law Michaelis-Menten; pH 7.5, 25 °C; kcat/Km(Phenylacetate 4-nitroanilide) 5.7e+05 M^-1 s^-1, Km(Phenylacetate 4-nitroanilide) 9.7e-05 M, kcat 55 s^-1